Curated model of A. baumannii ATCC 19606 (BioModels MODEL2406250008): Degradation of aromatic compounds
Organism: Acinetobacter baumannii ATCC 19606 = CIP 70.34 = JCM 6841
32 reactions and 23 genes.

- NADPH + Oxygen + H+ + 4-Hydroxybenzoate -> H2O + NADP+ + 3,4-Dihydroxybenzoate in the cytoplasm. 4-hydroxybenzoate,NADPH:oxygen oxidoreductase (3-hydroxylating) (EC 1.14.13.2, 1.14.13.33), encoded by PROKKA_03709.
- Oxygen + 3,4-Dihydroxybenzoate -> 3-Carboxy-cis,cis-muconate + H+ in the cytoplasm. Protocatechuate:oxygen 3,4-oxidoreductase (decyclizing) (EC 1.13.11.3), encoded by PROKKA_02747 and PROKKA_02748.
- 2-Carboxy-2,5-dihydro-5-oxofuran-2-acetate <-> 3-Carboxy-cis,cis-muconate in the cytoplasm. 2-Carboxy-2,5-dihydro-5-oxofuran-2-acetate lyase (decyclizing) (EC 5.5.1.2), encoded by PROKKA_02743.
- 4-Hydroxyphenylacetate + Oxygen + NADH + H+ <-> 3,4-Dihydroxyphenylacetate + NAD+ + H2O in the cytoplasm. 4-hydroxyphenylacetate,NADH:oxygen oxidoreductase (3-hydroxylating) (EC 1.14.14.9), encoded by PROKKA_00462.
- 2-Carboxy-2,5-dihydro-5-oxofuran-2-acetate -> CO2 + 2-Oxo-2,3-dihydrofuran-5-acetate in the cytoplasm. 4-Carboxymuconolactone carboxy-lyase (EC 4.1.1.44), encoded by PROKKA_02746 and PROKKA_02217 and PROKKA_03705.
- H2O + 2-Oxo-2,3-dihydrofuran-5-acetate <-> 3-Oxoadipate in the cytoplasm. 4-carboxymethylbut-3-en-4-olide enol-lactonohydrolase (EC 3.1.1.24), encoded by PROKKA_02744 and PROKKA_02781.
- (S)-5-Oxo-2,5-dihydrofuran-2-acetate <-> 2-Oxo-2,3-dihydrofuran-5-acetate in the cytoplasm. (S)-5-oxo-2,5-dihydrofuran-2-acetate delta3-delat2-isomerase (EC 5.3.3.4), encoded by PROKKA_02786.
- 5-Carboxymethyl-2-hydroxymuconate -> 5-Carboxy-2-oxohept-3-enedioate in the cytoplasm. 5-Carboxymethyl-2-hydroxymuconate delta2,delta4-2-oxo,delta3-isomerase (EC 5.3.3.10), encoded by PROKKA_02546.
- H2O + NADP+ + Adipate semialdehyde <-> NADPH + H+ + Adipate in the cytoplasm. 6-oxohexanoate:NADP oxidoreductase (EC 1.2.1.4, 1.2.1.63), encoded by PROKKA_03329 and PROKKA_02794 and PROKKA_02833 and PROKKA_03662.
- NADH + Oxygen + H+ + Toluate -> NAD+ + cis-1,2-Dihydroxy-4-methylcyclohexa-3,5-diene-1-carboxylate in the cytoplasm. Toluate + Oxygen + NADH + H+ REVERSIBLE_RXN_SIGN cis-1,2-Dihydroxy-4-methylcyclohexa-3,5-diene-1-carboxylate + NAD+ Toluate + Oxygen + NADH + H+ (EC 1.14.12.-), encoded by PROKKA_03468 and PROKKA_03467 and PROKKA_03469.
- NAD+ + cis-1,2-Dihydroxy-4-methylcyclohexa-3,5-diene-1-carboxylate -> NADH + CO2 + H+ + 4-Methylcatechol in the cytoplasm. cis-1,2-Dihydroxy-4-methylcyclohexa-3,5-diene-1-carboxylate:NAD+ oxidoreductase (decarboxylating) (EC 1.3.1.67), encoded by PROKKA_03466.
- Oxygen + 4-Methylcatechol <-> 3-Methyl-cis,cis-hexadienedioate in the cytoplasm. 4-Methylcatechol:oxygen 1,2-oxidoreductase(decyclizing) (EC 1.13.11.1), encoded by PROKKA_02785.
- 3-Methyl-cis,cis-hexadienedioate <-> 3-Methylmuconolactone in the cytoplasm. muconate cycloisomerase (EC 5.5.1.1), encoded by PROKKA_02787.
- NADP+ + cis-1,2-Dihydroxy-4-methylcyclohexa-3,5-diene-1-carboxylate -> NADPH + CO2 + H+ + 4-Methylcatechol in the cytoplasm. cis-1,2-Dihydroxy-4-methylcyclohexa-3,5-diene-1-carboxylate:NADP+ oxidoreductase (decarboxylating) (EC 1.3.1.67), encoded by PROKKA_03466.
- NADPH + Oxygen + H+ + Toluate -> NADP+ + cis-1,2-Dihydroxy-4-methylcyclohexa-3,5-diene-1-carboxylate in the cytoplasm. Toluate + Oxygen + NADPH + H+ REVERSIBLE_RXN_SIGN cis-1,2-Dihydroxy-4-methylcyclohexa-3,5-diene-1-carboxylate + NADP+ Toluate + Oxygen + NADPH + H+ (EC 1.14.12.-), encoded by PROKKA_03468 and PROKKA_03467 and PROKKA_03469.
- NADH + Oxygen + H+ + o-Toluate <-> NAD+ + 1,2-Dihydroxy-6-methylcyclohexa-3,5-dienecarboxylate in the cytoplasm. o-Toluate + Oxygen + NADH + H+ REVERSIBLE_RXN_SIGN 1,2-Dihydroxy-6-methylcyclohexa-3,5-dienecarboxylate + NAD+ o-Toluate + Oxygen + NADH + H+ (EC 1.14.12.-), encoded by PROKKA_03468 and PROKKA_03467 and PROKKA_03469.
- NAD+ + 1,2-Dihydroxy-6-methylcyclohexa-3,5-dienecarboxylate <-> NADH + CO2 + H+ + 2,3-Dihydroxytoluene in the cytoplasm. 1,2-Dihydroxy-6-methylcyclohexa-3,5-dienecarboxylate:NAD+ oxidoreductase (decarboxylating) (EC 1.3.1.68), encoded by PROKKA_03466.
- NAD+ + 1,6-Dihydroxy-5-methylcyclohexa-2,4-dienecarboxylate <-> NADH + CO2 + H+ + 2,3-Dihydroxytoluene in the cytoplasm. 1,6-dihydroxy-5-methylcyclohexa-2,4-dienecarboxylate:NAD+ oxidoreductase (decarboxylating) (EC 1.3.1.-), encoded by PROKKA_03466.
- NADH + Oxygen + H+ + Benzoate -> NAD+ + (1R,6S)-1,6-Dihydroxycyclohexa-2,4-diene-1-carboxylate in the cytoplasm. Benzoate + NADH + H+ + Oxygen REVERSIBLE_RXN_SIGN (1R,6S)-1,6-Dihydroxycyclohexa-2,4-diene-1-carboxylate + NAD+ Benzoate + NADH + H+ + Oxygen (EC 1.14.12.10), encoded by PROKKA_03468 and PROKKA_03467 and PROKKA_03469.
- NAD+ + (1R,6S)-1,6-Dihydroxycyclohexa-2,4-diene-1-carboxylate <-> NADH + CO2 + H+ + Catechol in the cytoplasm. (1R,6S)-1,6-dihydroxycyclohexa-2,4-diene-1-carboxylate:NAD+ oxidoreductase (decarboxylating) (EC 1.3.1.25), encoded by PROKKA_03466.
- Oxygen + Catechol -> cis,cis-Muconate + 2 H+ in the cytoplasm. Catechol:oxygen 1,2-oxidoreductase(decyclizing) (EC 1.13.11.1), encoded by PROKKA_02785.
- cis,cis-Muconate <-> (S)-5-Oxo-2,5-dihydrofuran-2-acetate in the cytoplasm. 2,5-Dihydro-5-oxofuran-2-acetate lyase (decyclizing) (EC 5.5.1.1), encoded by PROKKA_02787.
- NADPH + Oxygen + H+ + Benzoate -> NADP+ + (1R,6S)-1,6-Dihydroxycyclohexa-2,4-diene-1-carboxylate in the cytoplasm. Benzoate + NADPH + H+ + Oxygen REVERSIBLE_RXN_SIGN (1R,6S)-1,6-Dihydroxycyclohexa-2,4-diene-1-carboxylate + NADP+ Benzoate + NADPH + H+ + Oxygen (EC 1.14.12.10), encoded by PROKKA_03468 and PROKKA_03467 and PROKKA_03469.
- NADH + Oxygen + H+ + m-Methylbenzoate <-> NAD+ + 1,6-Dihydroxy-5-methylcyclohexa-2,4-dienecarboxylate in the cytoplasm. m-Methylbenzoate + NADH + Oxygen + H+ REVERSIBLE_RXN_SIGN 1,6-Dihydroxy-5-methylcyclohexa-2,4-dienecarboxylate + NAD+ m-Methylbenzoate + NADH + Oxygen + H+ (EC 1.14.12.-), encoded by PROKKA_03468 and PROKKA_03467 and PROKKA_03469.
- Formate [cytoplasm] + H+ [cytoplasm] <-> External Formate [extracellular] + External H+ [extracellular]. Formic acid permease (EC 3.7.1.9), no gene assigned.
- NADH + Oxygen + H+ + Phenylpropanoate <-> NAD+ + cis-3-(Carboxy-ethyl)-3,5-cyclo-hexadiene-1,2-diol in the cytoplasm. 3-phenylpropanoate,NADH:oxygen oxidoreductase (2,3-hydroxylating) (EC 1.14.12.19), encoded by PROKKA_00208.
- NADH + Oxygen + H+ + trans-Cinnamate <-> NAD+ + cis-3-(3-Carboxyethenyl)-3,5-cyclohexadiene-1,2-diol in the cytoplasm. trans-cinnamate,NADH:oxygen oxidoreductase (2,3-hydroxylating) (EC 1.14.12.19), encoded by PROKKA_00208.
- NADH + Oxygen + H+ + 2-Fluorobenzoate <-> NAD+ + 6-Fluorocyclohexadiene-cis,cis-1,2-diol-1-carboxylate in the cytoplasm. 2-fluorobenzoate,NADH:oxygen oxidoreductase (1,2-hydroxylating) (EC 1.14.12.10), encoded by PROKKA_03468 and PROKKA_03467 and PROKKA_03469.
- NADH + Oxygen + H+ + 3-Fluorobenzoate <-> NAD+ + 5-Fluorocyclohexadiene-cis,cis-1,2-diol-1-carboxylate in the cytoplasm. 3-fluorobenzoate,NADH:oxygen oxidoreductase (1,2-hydroxylating) (EC 1.14.12.10), encoded by PROKKA_03468 and PROKKA_03467 and PROKKA_03469.
- NAD+ + 5-Fluorocyclohexadiene-cis,cis-1,2-diol-1-carboxylate <-> NADH + CO2 + H+ + 4-Fluorocatechol in the cytoplasm. 5-Fluorocyclohexadiene-cis,cis-1,2-diol-1-carboxylate:NAD+oxidoreductase (decarboxylating) (EC 1.3.1.25), encoded by PROKKA_03466.
- NAD+ + 4-Fluorocyclohexadiene-cis,cis-1,2-diol-1-carboxylate <-> NADH + CO2 + H+ + 4-Fluorocatechol in the cytoplasm. 4-fluorocyclohexadiene-cis,cis-1,2-diol-1-carboxylate:NAD+oxidoreductase (decarboxylating) (EC 1.3.1.25), encoded by PROKKA_03466.
- NADH + Oxygen + H+ + 4-Fluorobenzoate <-> NAD+ + 4-Fluorocyclohexadiene-cis,cis-1,2-diol-1-carboxylate in the cytoplasm. 4-fluorobenzoate,NADH:oxygen oxidoreductase (1,2-hydroxylating) (EC 1.14.12.10), encoded by PROKKA_03468 and PROKKA_03467 and PROKKA_03469.

Genes: PROKKA_03466, PROKKA_02785, PROKKA_03709, PROKKA_02747, PROKKA_02748, PROKKA_00462, PROKKA_02744, PROKKA_02781, PROKKA_02743, PROKKA_02746, PROKKA_02217, PROKKA_03705, PROKKA_02546, PROKKA_03329, PROKKA_02794, PROKKA_02833, PROKKA_03662, PROKKA_03468, PROKKA_03467, PROKKA_03469, PROKKA_00208, PROKKA_02787, PROKKA_02786